6 reactions in ModelSEED biochemistry, ordered through shared intermediates.

1. ATP + Propionate <=> ADP + Propionyl phosphate
  ATP:propanoate phosphotransferase, rxn00985; EC 2.7.2.1, 2.7.2.15; dG'0 8.2 +/- 0.7 kcal/mol (eQuilibrator)
2. Phosphate + Propionyl-CoA <=> CoA + Propionyl phosphate
  propanoyl-CoA:phosphate propanoyltransferase, rxn00670; EC 2.3.1.-, 2.3.1.222, 2.3.1.8
3. CoA + 2-Oxobutyrate <=> Formate + Propionyl-CoA
  propanoyl-CoA:formate C-propanoyltransferase, rxn04794; EC 2.3.1.-, 2.3.1.54
4. NH3 + 2-Oxobutyrate => H2O + 2-iminobutanoate
  unnamed reaction, rxn43798; EC 3.5.99.10
5. L-Threonine <=> H2O + 2-Aminobut-2-enoate
  unnamed reaction, rxn45899
6. 2-Aminobut-2-enoate => 2-iminobutanoate
  unnamed reaction, rxn47659

Name of this MetaCyc pathway: L-threonine degradation I
Classes: L-threonine Degradation; Proteinogenic Amino Acid Degradation; Amino Acid Degradation; Degradation/Utilization/Assimilation
Contained in: superpathway of L-threonine metabolism